adap2 (ZFIN:ZDB-GENE-070912-21)
GO-CAM causal activity model. Organism: Danio rerio.

Annotated activities:
- adap2 acts causally upstream of or within atrioventricular valve development [mutant phenotype: PMID 24711647]
- adap2 acts causally upstream of or within heart looping [mutant phenotype: PMID 24711647]
- adap2 acts causally upstream of or within heart jogging [mutant phenotype: PMID 24711647]
- adap2 acts causally upstream of or within heart development [mutant phenotype: PMID 24711647]